Candidate Homo sapiens genes, from OCR of the figure and alias matching: SMAD5, SMAD1, SMAD3, SMAD7, SMAD4, TRIM33, SMAD2, SMAD6

Caption: A. Schematic representation of the TGF-β/Smad pathway.1. The ligand TGF-β binds and brings together two pairs of type I and type II receptors, which are transmembrane Ser/Thr kinases. 2. In the receptor complex, the type II receptor phosphorylates and activates the type I receptor kinase. 3. The type I receptor phosphorylates and activates R-Smads (generally Smad2 and Smad3 in the case of TGF-β, activin, nodal and myostatin receptors; Smad1, Smad5 and Smad8 in the case of BMP receptors). 4. Phosphorylated R-Smads form trimeric complexes with Smad4 for transcriptional regulation. The genes to be regulated are targeted by the Smad complex in partnership with various DNA binding cofactors. Transcriptional regulation additionally involves the recruitment of histone and DNA modifying enzymes, nucelosome positioning complexes, and CDK8/9 components of transcriptional Mediator and Elongation complexes (not shown; Massagué 2012). 5. Target genes that regulate cell homeostasis include Smad7, an inhibitory Smad that provides a universal feedback loop for negative regulation of this pathway. 6. Receptor-activated Smad2/3 alternatively form a complex with Trim33, a reader of repressive H3K9me3 histone marks. 7. In collaboration with the Smad-Trim33 complex and lineage-specific DNA binding cofactors factors (e.g. FoxH1 for mesoderm differentiation), the R-Smad-Smad4 complex regulates master differentiation genes (e.g. goosecoid in the case of mesoderm differentiation). 8. Activated Smads are targeted by phosphatases for additional rounds of signaling or by ubiquitin ligases for proteasome-mediated degradation.B. Model representing TGF-β (gray) bound to the receptor components type I and type II (gold). The MH2 domain of Smad2 (green) is bound to the adaptor protein SARA (blue). Smad2 is modeled to be in the proximity of the receptor kinase, for its activation through phosphorylation (step 3 in Figure 1A). Phosphorylated Smad2 residues are represented as two green circles.C. The Smad protein family in Vertebrates. The proteins are grouped according to their function.
Paper: Structural determinants of SMAD function in TGF-β signaling. Maria J. Macias, et al. Trends Biochem Sci. ;40(6):296-308. PMC4485443, F1
Pathway figure: Structural determinants of SMAD function in TGFB signaling
